Type: protein
Organism: Homo sapiens

Targets:
[this protein] up-regulates the activity of heme b (small molecule) by binding. PMID 23150584
[this protein] up-regulates the activity of CYCS by chemical modification. PMID 10563795

Regulator: HCCS
Identifier: P53701
Protein name: Holocytochrome c-type synthase